Bpifb5: innate immunity interactions
Curated in InnateDB. Organism: Mus musculus.

Complex of 291 interactors (physical association; G3bp1 rna, Mug1 rna, Sepsecs rna, Kif24 rna, Rtn3 rna, Tmem210 rna, Bpifb5 rna, Bcas1 rna, Mamld1 rna, 4933411K16Rik rna, Mfge8 rna, Tead3 rna, Cope rna, P4htm rna, Dnttip1 rna, Rab11fip2 rna, Dnajc10 rna, Src rna, Fbxo28 rna, Fstl4 rna, Mrpl15 rna, Zc3h10 rna, Mob3b rna, Mt4 rna, Bdkrb1 rna, Hmox1 rna, 6030452D12Rik rna, Ubr3 rna, Ikbke rna, Ctnna1 rna, Dcaf7 rna, Kndc1 rna, Camk1g rna, Dcaf5 rna, Hira rna, Ranbp2 rna, Kpnb1 rna, Mink1 rna, BC025446 rna, 1700019G17Rik rna, Ddx17 rna, Taar9 rna, Pgf rna, Mapk8ip2 rna, Rps2 rna, Slc25a4 rna, Chid1 rna, Slc25a1 rna, Pycrl rna, Tmprss3 rna, Gm6460 rna, Draxin rna, Tnxb rna, Fus rna, Rangap1 rna, Stk17b rna, Gtpbp6 rna, Fgfr4 rna, Miox rna, 2310061C15Rik rna, Tnrc6c rna, Nlrc5 rna, Epn1 rna, Dlst rna, Neu1 rna, Asb13 rna, Rere rna, Luc7l2 rna, Srsf1 rna, Ccnc rna, Ebf4 rna, Chd4 rna, Mknk2 rna, Hadh rna, Scarf2 rna, 2310036O22Rik rna, Acsf2 rna, Cxcr4 rna, Ddi2 rna, Mtch2 rna, Zfp692 rna, Ifngr2 rna, March6 rna, Rundc3a rna, Snhg3 rna, Kpna2 rna, Sox15 rna, BC005537 rna, Hdac10 rna, Pcsk7 rna, Npm3 rna, Pfkl rna, Gabarap rna, Serpina10 rna, Ddx51 rna, Sdk2 rna, Csnk1g2 rna, Pi4ka rna, Rnf115 rna, Sumo3 rna, Gnpat rna, Masp2 rna, Tbrg4 rna, Vamp2 rna, Sdf2l1 rna, Alg9 rna, Cth rna, Parvg rna, Tssk5 rna, Sh3rf1 rna, Zranb2 rna, Sec24c rna, Recql5 rna, Psmd6 rna, Parl rna, Rsl24d1 rna, Rnf5 rna, Mdn1 rna, Rab4b rna, Rexo1 rna, Thumpd3 rna, Atp13a2 rna, Pou2af1 rna, Timm23 rna, Chd3 rna, Tmbim6 rna, Ifrd2 rna, Srsf5 rna, Gnas rna, Smg5 rna, Hnrnpab rna, Mal rna, Pex19 rna, Srpr rna, Rnf4 rna, Olfr1163 rna, Traf2 rna, Bap1 rna, Aspa rna, Shisa5 rna, Acaca rna, Ddx50 rna, Olfr684 rna, Rbx1 rna, Coq6 rna, Dtnb rna, Eif4g1 rna, Morc2a rna, Opn5 rna, Anapc2 rna, Lrrc33 rna, Rabggtb rna, Pdia6 rna, Tcf3 rna, Glt8d1 rna, Wdr61 rna, Inhbb rna, Adnp2 rna, Ilf3 rna, Ubp1 rna, Ranbp3 rna, R3hdm1 rna, Mcm7 rna, Xrn2 rna, Hiat1 rna, Mcm4 rna, Pa2g4 rna, P2rx4 rna, Dand5 rna, Slc29a1 rna, Elovl1 rna, Ccna2 rna, Rbm38 rna, Dtymk rna, Appbp2 rna, ORF61 rna, Mef2d rna, Mkrn1 rna, Tkt rna, Ddx49 rna, Dgkz rna, Amy1 rna, Nat10 rna, Ankzf1 rna, Cabin1 rna, Ptp4a2 rna, Lactb2 rna, Pml rna, Imp3 rna, Polr2d rna, Bst2 rna, Emd rna, 2010204K13Rik rna, D4Wsu53e rna, Lrrc71 rna, Rcl1 rna, Arhgap23 rna, Ahcy rna, Bhlhe40 rna, Cyb5r1 rna, Bag3 rna, Ivns1abp rna, Lphn1 rna, Ak2 rna, Spcs3 rna, Tug1 rna, Nedd8 rna, B4galt1 rna, Pitpnm2 rna, 2410001C21Rik rna, Actc1 rna, Rasal1 rna, Rnf123 rna, TDPOZ1 rna, 1300001I01Rik rna, Xrcc6bp1 rna, Rer1 rna, Cyb5b rna, Pcnp rna, Stmn1 rna, Nup62 rna, Gna11 rna, Ncapd2 rna, Dpp7 rna, Vipas39 rna, Arfgap1 rna, Cd72 rna, Mll2 rna, Klhdc2 rna, Mll3 rna, Rmnd1 rna, 2810008D09Rik rna, Wdr77 rna, Slc35c2 rna, Tlk2 rna, Pdcd6 rna, Irf3 rna, Rgl2 rna, Rrnad1 rna, Clk1 rna, BC005624 rna, Zcchc17 rna, Fermt3 rna, Dync1li1 rna, Ing4 rna, Ace rna, Mettl22 rna, Tef rna, Dnaja3 rna, Pafah1b3 rna, Pdcd11 rna, Atp2a1 rna, Sall1 rna, Ctsa rna, Atg4d rna, Rbm6 rna, Slc25a12 rna, Psmb7 rna, Dctn2 rna, Ino80 rna, Chtop rna, Fbxl3 rna, Bmi1 rna, Csnk1d rna, Arl1 rna, Clcn4-2 rna, Tuba3a rna, Oxct1 rna, Trim25 rna, Tbc1d23 rna, Pnp rna, Mbtd1 rna, Trim11 rna, Akt3 rna, Kif1c rna, Prpsap1 rna, Smap2 rna, Larp1 rna, Olfr456 rna, Supt4h1 rna, Spata2 rna, Uhrf1bp1l rna, Sae1 rna). rna immunoprecipitation, B cell, spleen, PMID 23553835